Regulon: ModE regulon
Organism: Sinorhizobium meliloti 1021
Source: RegPrecise 3
Regulator type: Transcription factor
Regulation mode: repressor (activator)
Size: 3 genes in 1 operons
Method: comparative genomics reconstruction; positions are relative to the first gene's start codon
Biological process: Molybdenum homeostasis
Effector: Molybdate
Regulator family: ModE
Regulator locus tag: SMc03199
Regulog: ModE - Rhizobiales

Regulated operons:
Operon modA-modB-modC
  Site: ATTGTATTTCTACGAATATAGC at -82 (score 5.4)
  modA (SMc03196): Molybdate ABC transporter, substrate-binding protein
  modB (SMc03197): Molybdate ABC transporter, permease protein
  modC (SMc03198): Molybdate ABC transporter, ATP-binding protein
